iCN900: Alanine, aspartate and glutamate metabolism
Organism: Clostridioides difficile 630
35 reactions and 41 genes.

reaction | equation | compartment | EC | gene rule | PMID
AMID_1: Acetamidase | Acetamide + H2O <-> Acetate + H+ + Ammonium | cytosol | 3.5.1.4 | CD630_27370 | -
A4GA | 4-Aminobutanoate + Glyoxylate -> Glycine + Succinic semialdehyde | cytosol | - | CD630_25320 | -
AGTi: Alanine glyoxylate aminotransferase  irreversible | L-Alanine + Glyoxylate <-> Glycine + Pyruvate | cytosol | 2.6.1.44 | CD630_09940 or CD630_25320 | -
A4PA | 4-Aminobutanoate + Pyruvate -> L-Alanine + Succinic semialdehyde | cytosol | - | CD630_25320 | -
ALATA_L: L-alanine transaminase | 2-Oxoglutarate + L-Alanine -> L-Glutamate + Pyruvate | cytosol | 2.6.1.2 | - | -
GLUDxi: Glutamate dehydrogenase  NAD | L-Glutamate + H2O + NAD+ -> 2-Oxoglutarate + H+ + NADH + Ammonium | cytosol | 1.4.1.3, 1.4.1.2, 1.4.1.4 | gluD [CD630_01790] | -
ABTA: 4-aminobutyrate transaminase | 4-Aminobutanoate + 2-Oxoglutarate -> L-Glutamate + Succinic semialdehyde | cytosol | 2.6.1.19 | gabT [CD630_21580] | -
ASPTA: Aspartate transaminase | L-Glutamate + Oxaloacetate -> 2-Oxoglutarate + L-Aspartate | cytosol | 2.6.1.1 | aspC [CD630_01070] or CD630_25150 or CD630_23820 or aspB [CD630_13390] or CD630_28280 | -
GLUSy: Glutamate synthase (NADPH) | 2-Oxoglutarate + L-Glutamine + H+ + NADPH -> 2 L-Glutamate + NADP+ | cytosol | 1.4.1.13 | aspB [CD630_13390] or aspB1 [CD630_15370] | -
GLUR: Glutamate racemase | L-Glutamate -> D-Glutamate | cytosol | 5.1.1.3 | murI [CD630_35620] or racX [CD630_20280] or CD630_28190 or orr [CD630_04480] | -
UAMAGS: UDP-N-acetylmuramoyl-L-alanyl-D-glutamate synthetase | ATP + D-Glutamate + UDP-N-acetylmuramoyl-L-alanine -> ADP + H+ + Phosphate + UDP-N-acetylmuramoyl-L-alanyl-D-glutamate | cytosol | 6.3.2.9 | murD [CD630_26530] | -
3A2OA: 3-Aminopropanoate 2-oxoglutarate aminotransferase | 2-Oxoglutarate + Beta-Alanine <-> L-Glutamate + Malonate semialdehyde | cytosol | - | gabT [CD630_21580] | -
GTHRDH_syn: Glutathione hydralase (periplasmic) | Reduced glutathione + H2O <-> Cys Gly + L-Glutamate | cytosol | 3.4.19.13 | ggt [CD630_15340] | -
GLNS: Glutamine synthetase | ATP + L-Glutamate + Ammonium -> ADP + L-Glutamine + H+ + Phosphate | cytosol | 6.3.1.2 | glnA [CD630_13430] | -
ASNS1: Asparagine synthase (glutamine-hydrolysing) | L-Aspartate + ATP + L-Glutamine + H2O -> AMP + L-Asparagine + L-Glutamate + H+ + Diphosphate | cytosol | 6.3.5.4 | asnB [CD630_03910] or asnB1 [CD630_16320] or aspB1 [CD630_15370] | -
ASNN: L-asparaginase | L-Asparagine + H2O -> L-Aspartate + Ammonium | cytosol | 3.5.1.38, 3.5.5.4, 3.5.1.1 | asnB [CD630_03910] or asnB1 [CD630_16320] or aspB1 [CD630_15370] | -
ASNS2: Asparagine synthetase | L-Aspartate + ATP + Ammonium -> AMP + L-Asparagine + H+ + Diphosphate | cytosol | 6.3.1.1, 6.3.5.4 | asnA [CD630_26950] | -
ARGSS: Argininosuccinate synthase | L-Aspartate + ATP + L-Citrulline -> AMP + N(omega)-(L-Arginino)succinate + H+ + Diphosphate | cytosol | 6.3.4.5 | argG [CD630_17850] | -
ARGSL: Argininosuccinate lyase | N(omega)-(L-Arginino)succinate -> L-Arginine + Fumarate | cytosol | 4.3.2.1 | argH [CD630_25000] | -
ASP4DC: Aspartate 4-decarboxylase | L-Aspartate + H+ -> L-Alanine + CO2 | cytosol | 4.1.1.12 | CD630_25150 | -
UAMAS: UDP-N-acetylmuramoyl-L-alanine synthetase | L-Alanine + ATP + UDP-N-acetylmuramate -> ADP + H+ + Phosphate + UDP-N-acetylmuramoyl-L-alanine | cytosol | 6.3.2.8 | murC [CD630_35180] | -
ALAR: Alanine racemase | L-Alanine <-> D-Alanine | cytosol | 5.1.1.1 | CD630_26230 or alr2 [CD630_34630] or CD630_28190 or racX [CD630_20280] or orr [CD630_04480] or vanTG [CD630_16280] | -
ALAALAr: D-alanine-D-alanine ligase (reversible) | 2 D-Alanine + ATP -> ADP + D-Alanyl-D-alanine + H+ + Phosphate | cytosol | 6.3.2.4 | ddl [CD630_14080] | -
ALAALAD: D-alanine-D-alanine dipeptidase | D-Alanyl-D-alanine + H2O -> 2 D-Alanine | cytosol | 3.4.13.22 | vanG [CD630_16260] | -
ASNS3_1 | L-Aspartate + ATP + L-Glutamine + Ammonium -> AMP + L-Asparagine + L-Glutamate + Diphosphate | cytosol | - | asnB [CD630_03910] or asnB1 [CD630_16320] or asnA [CD630_26950] | -
GLNSCP | ATP + L-Glutamine + H2O + Bicarbonate <-> ADP + Carbamoyl phosphate + L-Glutamate + H+ + Phosphate | cytosol | - | carB2 [CD630_35900] or carB1 [CD630_35880] | -
ACGS_copy1: N-acetylglutamate synthase | Acetyl-CoA + L-Glutamate -> N-Acetyl-L-glutamate + CoA + H+ | cytosol | 2.3.1.1 | argJ [CD630_20330] | -
GF6PTA: Glutamine-fructose-6-phosphate transaminase | D-Fructose 6-phosphate + L-Glutamine -> D-Glucosamine 6-phosphate + L-Glutamate | cytosol | 2.6.1.16 | glmS [CD630_01200] or CD630_24200 or CD630_33310 | -
GLUN: Glutaminase | L-Glutamine + H2O -> L-Glutamate + Ammonium | cytosol | 6.3.5.2, 4.3.3.6, 6.3.5.5, 1.4.7.1, 6.3.5.4, 3.5.1.2, 6.3.4.2, 1.4.1.13, 3.5.1.38 | guaA [CD630_01980] or asnB [CD630_03910] or glsA [CD630_05580] or aspB1 [CD630_15370] or asnB1 [CD630_16320] or carB1 [CD630_35880] or carA [CD630_35890] or carB2 [CD630_35900] or carA1 [CD630_35910] | -
GLUSx: Glutamate synthase  NADH2 | 2-Oxoglutarate + L-Glutamine + H+ + NADH -> 2 L-Glutamate + NAD+ | cytosol | 1.4.1.14 | aspB [CD630_13390] or aspB1 [CD630_15370] | -
MSADC | H+ + Malonate semialdehyde <-> Acetaldehyde + CO2 | cytosol | - | - | -
SSALx: Succinate-semialdehyde dehydrogenase (NAD) | H2O + NAD+ + Succinic semialdehyde -> 2 H+ + NADH + Succinate | cytosol | 1.2.1.16, 1.2.1.24 | sucD [CD630_23420] | -
SSALy: Succinate-semialdehyde dehydrogenase (NADP) | H2O + NADP+ + Succinic semialdehyde -> 2 H+ + NADPH + Succinate | cytosol | 1.2.1.79, 1.2.1.16 | sucD [CD630_23420] or gapN [CD630_05800] | -
SPTc: Serine-pyruvate aminotransferase | Pyruvate + L-Serine -> L-Alanine + Hydroxypyruvate | cytosol | 2.6.1.51 | CD630_09940 | - Closed in the default model.
GTHOr: Glutathione oxidoreductase | Oxidized glutathione + H+ + NADPH <-> 2 Reduced glutathione + NADP+ | cytosol | 1.8.1.7 | - | -